SynGO synapse annotation of SLITRK2
Organism: Homo sapiens
Type: Gene Ontology causal activity model
Rationale: Slitrks interact with PTPRS. Knock-down of PTPRS reduces excitatory synapse formation. 19/2/2018 Pim - SLITRK2 is a known postsynaptic protein (see ticket #?????). It is shown to mediate cell-cell adhesion with PTPRS and PTPRD in a cell-adhesion assay (Fig.4A+B). SLITRK2 expressed in HEKcells is able to induce clustering of Glutamatergic and GABA ergic presynaptic (Synapsin1, VGLUT1, GAD67) but not postsynaptic (PSD-95) markers (Fig.4C+D).. Experimental description: Methods Artificial synapse-formation assays, cell-adhesion assays, and cell surface labeling assays were performed with HEK293T cells as previously described (22, 30). (ref.) Primary rat hippocampal neurons were cultured from E18 embryos. Overexpressed proteins: - "pCDNA1-Slitrk3 encodes full-length mouse Slitrk3" - "pGW1-Slitrk3 encodes full-length human Slitrk3" - "pCMV5-Slitrk4 encodes full-length human Slitrk4" - "pCMV5-Slitrk5 encodes full-length Slitrk5" (species not mentioned) - "pCMV5-Slitrk1-monomeric Venus (mVenus) encodes full-length human Slitrk1" - "pCMV5-Slitrk2-mVenus encodes full-length human Slitrk2" - human PTP-δ-Ecto (NM_002839, aa 21-1174) (traced back to PMID:20139422) - human PTP-σ-Ecto (NM_130854, aa 30-1167) (traced back to PMID:20139422) - Selected human species based on the overexpressed PTPRS in the cell-aggregation assay.
Gene products: SLITRK2

Annotated activities:
1. activity of SLITRK2 [cell-based assay, confocal microscopy, over expression analysis: PMID 23345436]
   part of: synaptic membrane adhesion (occurs in hippocampal formation) [PMID 23345436]